Organism: Homo sapiens
Source: DisGeNet, disease

Members (7):
1. C9orf72, CHMP2B, GRN, MAPT, PSEN1, TMEM106B, TREM2

Category: Semantic Dementia